Compound: Selagine
KEGG compound C09897

## Properties
Formula: C15H18N2O
Exact mass: 242.1419
Mol weight: 242.32

## Cross-references
CAS: 116-28-9
PubChem: 12083
KNApSAcK: C00001956
NIKKAJI: J128.649H
